HTH-type transcriptional regulator SgrR (gene SGRR, UniProt Q5PDG5, HMDBP14029)

Organism: Salmonella enterica subsp. enterica serovar Paratyphi A str. ATCC 9150
Specific function: Activates the small RNA gene sgrS under glucose-phosphate stress conditions as well as yfdZ. Represses its own transcription under both stress and non-stress conditions. Might act as a sensor of the intracellular accumulation of phosphoglucose by binding these molecules in its C-terminal solute-binding domain.
Domains: SBP_bac_5 (PF00496), SgrR_N (PF12793)

Gene Ontology
Biological process: positive regulation of transcription, DNA-dependent; negative regulation of transcription, DNA-dependent
Molecular function: DNA binding

References
PMID 15531882